Pathway figure: Synthetic pathway to compounds 22–28
Paper: PMC7864198
